One subsystem of OptFlux repository model iFap484, a genome-scale metabolic model of Faecalibacterium prausnitzii: 2 reactions and 2 genes.

1. shikimate kinase, EC 2.7.1.71
   ATP_C10H16N5O13P3 + Shikimate_C7H10O5 → ADP_C10H15N5O10P2 + H+ + Shikimate 5-phosphate_C7H11O8P  (cytosol)
   Genes: FAEPRAA2165_00017

2. CPS synthase complex,  LPL specific
   4 H2O_H2O + UDPglucose_C15H24N2O17P2 + UDPgalactose_C15H24N2O17P2 + 2 dTDP-L-rhamnose_C16H26N2O15P2 ⇌ 5 H+ + UMP_C9H13N2O9P + UDP_C9H14N2O12P2 + 2 dTDP_C10H16N2O11P2 + capsular polysaccharide linkage unit, LPL specific_C30H59O32P1  (cytosol)
   Genes: FAEPRAA2165_00986

Subsystem: PFAM